# peptide 18 [PMID: 24350995]
Type: synthetic organic

Targets:
furin, paired basic amino acid cleaving enzyme [FURIN] (inhibitor, inhibition; pKi 8.4; human; PMID 24350995)
proprotein convertase subtilisin/kexin type 2 [PCSK2] (inhibitor, inhibition; pKi 9.6; human; PMID 24350995)
proprotein convertase subtilisin/kexin type 6 [PCSK6] (inhibitor, inhibition; pKi 8.5; human; PMID 24350995)
proprotein convertase subtilisin/kexin type 7 [PCSK7] (inhibitor, inhibition; pKi 7.9; human; PMID 24350995)